WHI P180
organism not stated, Comparative Toxicogenomics Database, MeSH C118361

WHI P180 results in decreased activity of protein:
- EGFR, JAK3 (PMID 11173405)
